Possible Homo sapiens genes, matched automatically to the figure's text: FAS, BAD, BID
Possible Mus musculus genes, matched automatically to the figure's text: Fas, Bad, Bid

Caption: Extrinsic and intrinsic pathways leads to apoptosis via cytochrome c and “apoptosome.” Extrinsic pathway: Fas-Fas L binding leads to the death-inducing signaling complex (DISC) where DISC-caspase-8 complex is activated, leading to caspase-3 activation. Intrinsic pathway: Pro-apoptotic Bcl proteins (Bad, Bid, Bik, Bim) become activated and translocate to the mitochondria, where they bind or inactivate Bcl proteins or form pores in the mitochondrial membrane, which facilitates the release of cytochrome c into cytosol. Once cytochrome c accumulates in the cytosol, it complexes with apocaspase-9 and Apaf-1 to form the “apoptosome,” which, in turn, activates caspase-3. From Emamaulee and Shapiro, Diabetes 2006;55:1907-14.
Paper: Apoptosis in pancreatic β-islet cells in Type 2 diabetes. Tatsuo Tomita. Bosn J Basic Med Sci. 2016 Aug;16(3):162-179. PMC4978108, F2
Pathway figure: Apoptosis in pancreatic Beta-islet cells in Type 2 diabetes
